PANX3 (pannexin 3)
Signalling relations curated in SPIKE. Organism: Homo sapiens.

Interacts with: BCL6 (Y2H) [PMID 17145710]